Pathway: protein lipoylation via endogenous pathway
Organism: Corynebacterium diphtheriae (strain ATCC 700971 / NCTC 13129 / Biotype gravis)

Class: Protein modification

Sub-pathway: protein N(6)-(lipoyl)lysine from octanoyl-[acyl-carrier-protein]
Step 1 of 2: Octanoyltransferase, gene lipB (DIP1640), UniProt Q6NG87, EC 2.3.1.181
  octanoyl-[ACP] + L-lysyl-[protein] = N(6)-octanoyl-L-lysyl-[protein] + holo-[ACP] + H(+) [RHEA:17665]
  Location: Cytoplasm
  Evidence for the pathway: by sequence model
Step 2 of 2: Lipoyl synthase, gene lipA (DIP1641), UniProt P61194, EC 2.8.1.8
  [[Fe-S] cluster scaffold protein carrying a second [4Fe-4S](2+) cluster] + N(6)-octanoyl-L-lysyl-[protein] + 2 oxidized [2Fe-2S]-[ferredoxin] + 2 S-adenosyl-L-methionine + 4 H(+) = [[Fe-S] cluster scaffold protein] + N(6)-[(R)-dihydrolipoyl]-L-lysyl-[protein] + 4 Fe(3+) + 2 hydrogen sulfide + 2 5'-deoxyadenosine + 2 L-methionine + 2 reduced [2Fe-2S]-[ferredoxin] [RHEA:16585]
  Cofactors: [4Fe-4S] cluster
  Location: Cytoplasm
  Evidence for the pathway: by sequence model
